Organism: Saccharomyces cerevisiae
Source: UbiBrowser, known E3 ligase substrates

Substrates (13):
- CLB3 (B-type cyclin CLB3): PMID 22199232
- CDC5 (polo kinase CDC5): PMID 22199232
- FIN1 (Fin1p): PMID 22199232
- MPS1 (serine/threonine/tyrosine protein kinase MPS1): PMID 22199232
- CLB5 (B-type cyclin CLB5): PMID 22199232
- CIN8 (kinesin motor protein CIN8): PMID 22199232
- CLB2 (B-type cyclin CLB2): PMID 22199232
- CDC20 (ubiquitin-protein transferase activating protein CDC20): PMID 22199232
- IQG1 (Iqg1p): PMID 22199232
- ASE1 (Ase1p): PMID 22199232
- PDS1 (securin): PMID 22199232
- ACM1 (Acm1p): PMID 22199232
- HSL1 (protein kinase HSL1): PMID 22199232

E3 family: CDC20
E3 ubiquitin ligase: CDH1 (Cdh1p)
